Reaction: D-glycero-beta-D-manno-heptose-7-phosphate aldose-ketose-isomerase
KEGG reaction R05645

Equation:
Sedoheptulose 7-phosphate <=> D-glycero-beta-D-manno-Heptose 7-phosphate

Compounds:
- Sedoheptulose 7-phosphate (C05382, C7H15O10P)
- D-glycero-beta-D-manno-Heptose 7-phosphate (C07836, C7H15O10P)

Substrate-product pairs:
- Sedoheptulose 7-phosphate / D-glycero-beta-D-manno-Heptose 7-phosphate (RC00434)

Pathways:
- Biosynthesis of various nucleotide sugars (map00541)
- Metabolic pathways (map01100)
- Biosynthesis of nucleotide sugars (map01250)

Modules:
- ADP-LDmanHep biosynthesis, sedoheptulose-7P => ADP-LDmanHep (M00064)

Enzymes:
- D-sedoheptulose-7-phosphate isomerase (EC 5.3.1.28)

Orthologs:
- D-sedoheptulose 7-phosphate isomerase (gmhA, lpcA, K03271): E. coli gmhA
